Mef2b (MGI:MGI:104526)
GO-CAM causal activity model. Organism: Mus musculus.

Annotated activities:
- Mef2b has DNA-binding transcription factor activity [PMID 12130539]
- Mef2b has histone deacetylase binding; input Hdac3 [PMID 17158926]
- Mef2b acts causally upstream of or within regulation of DNA-templated transcription [PMID 12130539]
- Mef2b acts causally upstream of or within positive regulation of transcription by RNA polymerase II [PMID 9443808]
Other statements:
- Mef2b (located in nucleus) [PMID 12130539]